D-altritol 5-dehydrogenase
Rhea reaction RHEA:51708

Enzyme classification: EC 1.1.1.407, D-altritol 5-dehydrogenase
Equation: D-altritol + NAD(+) = keto-D-tagatose + NADH + H(+)
Left side:
- D-altritol: CHEBI:134311; formula C6H14O6, charge 0; SMILES OC[C@@H](O)[C@H](O)[C@H](O)[C@H](O)CO
- NAD(+) [NAD(1−)]: CHEBI:57540; formula C21H26N7O14P2, charge -1; SMILES NC(=O)c1ccc[n+]([C@@H]2O[C@H](COP(=O)([O-])OP(=O)([O-])OC[C@H]3O[C@@H](n4cnc5c(N)ncnc54)[C@H](O)[C@@H]3O)[C@@H](O)[C@H]2O)c1
Right side:
- keto-D-tagatose: CHEBI:47693; formula C6H12O6, charge 0; SMILES O=C(CO)[C@@H](O)[C@@H](O)[C@H](O)CO
- NADH [NADH(2−)]: CHEBI:57945; formula C21H27N7O14P2, charge -2; SMILES NC(=O)C1=CN([C@@H]2O[C@H](COP(=O)([O-])OP(=O)([O-])OC[C@H]3O[C@@H](n4cnc5c(N)ncnc54)[C@H](O)[C@@H]3O)[C@@H](O)[C@H]2O)C=CC1
- H(+) [hydron]: CHEBI:15378; formula H, charge 1; SMILES [H+]
Reaction SMILES (left to right): OC[C@@H](O)[C@H](O)[C@H](O)[C@H](O)CO.NC(=O)C1=CC=C[N+]([C@@H]2O[C@H](COP(=O)([O-])OP(=O)([O-])OC[C@H]3O[C@@H](N4C=NC5=C4N=CN=C5N)[C@H](O)[C@@H]3O)[C@@H](O)[C@H]2O)=C1>>O=C(CO)[C@@H](O)[C@@H](O)[C@H](O)CO.NC(=O)C1=CN([C@@H]2O[C@H](COP(=O)([O-])OP(=O)([O-])OC[C@H]3O[C@@H](N4C=NC5=C4N=CN=C5N)[C@H](O)[C@@H]3O)[C@@H](O)[C@H]2O)C=CC1.[H+]
Status: approved, chemically balanced.
Cross-references: MetaCyc RXN-18474; KEGG R11638

Enzymes curated in Swiss-Prot (1 proteins, 1 organisms):
- Agrobacterium fabrum (strain C58 / ATCC 33970) (Agrobacterium tumefaciens (strain C58)): Atu3163, D-altritol 5-dehydrogenase (A9CES3; experimental; PMID:26472925)

Literature: PMID:26472925
